ADP-L-glycero-beta-D-manno-heptose biosynthesis in Campylobacter curvus (strain 525.92)

Class: Nucleotide-sugar biosynthesis

Sub-pathway: ADP-L-glycero-beta-D-manno-heptose from D-glycero-beta-D-manno-heptose 7-phosphate
Step 1 of 4: Bifunctional protein HldE, gene hldE (Ccur92_12940), UniProt A7GZF6, EC 2.7.1.167, 2.7.7.70
  D-glycero-beta-D-manno-heptose 7-phosphate + ATP = D-glycero-beta-D-manno-heptose 1,7-bisphosphate + ADP + H(+) [RHEA:27473]
  D-glycero-beta-D-manno-heptose 1-phosphate + ATP + H(+) = ADP-D-glycero-beta-D-manno-heptose + diphosphate [RHEA:27465]
  Function: Catalyzes the phosphorylation of D-glycero-D-manno-heptose 7-phosphate at the C-1 position to selectively form D-glycero-beta-D-manno-heptose-1,7-bisphosphate.
  Function: Catalyzes the ADP transfer from ATP to D-glycero-beta-D-manno-heptose 1-phosphate, yielding ADP-D-glycero-beta-D-manno-heptose.
  Evidence for the pathway: by sequence model
Step 3 of 4: Bifunctional protein HldE, gene hldE (Ccur92_12940), UniProt A7GZF6, EC 2.7.1.167, 2.7.7.70
  D-glycero-beta-D-manno-heptose 7-phosphate + ATP = D-glycero-beta-D-manno-heptose 1,7-bisphosphate + ADP + H(+) [RHEA:27473]
  D-glycero-beta-D-manno-heptose 1-phosphate + ATP + H(+) = ADP-D-glycero-beta-D-manno-heptose + diphosphate [RHEA:27465]
  Function: Catalyzes the phosphorylation of D-glycero-D-manno-heptose 7-phosphate at the C-1 position to selectively form D-glycero-beta-D-manno-heptose-1,7-bisphosphate.
  Function: Catalyzes the ADP transfer from ATP to D-glycero-beta-D-manno-heptose 1-phosphate, yielding ADP-D-glycero-beta-D-manno-heptose.
  Evidence for the pathway: by sequence model
